Biosynthesis of Tetratryptomycin A, Tetratryptomycin B, Tetratryptomycin C in Saccharopolyspora  antimicrobica DSM 45119

Organism: Saccharopolyspora  antimicrobica DSM 45119 (NCBI taxon 455193)
Biosynthetic class: NRPS, Type V
Locus: NZ_RBXX01000002.1, positions 6782133-6784138. Evidence linking the locus to the compound: Heterologous expression [doi:10.1039/D0CC04772D]
Annotation: completeness complete, quality high, entry pending.

Compounds
- Tetratryptomycin A: C44H38N8O4, 742.3016 Da; class Tryptophan-derived, Diketopiperazine; SMILES O=C([C@H]1N2[C@@]3([H])[C@@](C4=CC=CC=C4N3)([C@@]56[C@@](N(C([C@H](CC7=CNC8=C7C=CC=C8)NC9=O)=O)[C@H]9C6)([H])NC%10=CC=CC=C%105)C1)N[C@@H](CC%11=CNC%12=C%11C=CC=C%12)C2=O; structure evidence: NMR [doi:10.1039/d0cc04772d]; Mass spectrometry [doi:10.1039/d0cc04772d]
- Tetratryptomycin B: C44H38N8O4, 742.3016 Da; class Tryptophan-derived, Diketopiperazine; SMILES [H][C@]1(N(C([C@H](CC2=CNC3=CC=CC=C23)NC4=O)=O)[C@H]4C5)NC6=CC=CC=C6[C@]15N7C8=CC=CC=C8C(C[C@H]9C(N[C@@H](CC%10=CNC%11=CC=CC=C%11%10)C(N9)=O)=O)=C7; structure evidence: NMR [doi:10.1039/d0cc04772d]; Mass spectrometry [doi:10.1039/d0cc04772d]
- Tetratryptomycin C: C44H38N8O4, 742.3016 Da; class Tryptophan-derived, Diketopiperazine; SMILES O=C([C@H]1N2[C@@]3([H])[C@@](C4=CC=CC=C4N3)([C@]56[C@](N(C([C@H](CC7=CNC8=CC=CC=C78)NC9=O)=O)[C@H]9C6)([H])NC%10=CC=CC=C%105)C1)N[C@@H](CC%11=CNC%12=CC=CC=C%11%12)C2=O; structure evidence: NMR [doi:10.1039/d0cc04772d]; Mass spectrometry [doi:10.1039/d0cc04772d]

Genes, in cluster order
- ATL45_RS32150 (WP_093145978.1; 257 aa, + strand): tRNA-dependent cyclodipeptide synthase. predicted role: biosynthetic; domains cycdipepsynth, CDPS
- ATL45_RS32155 (WP_121505431.1; 400 aa, + strand): cytochrome P450. predicted role: biosynthetic, additional; domains p450

References: doi:10.1039/D0CC04772D, doi:10.1039/d0cc04772d